Regulon: SO0734 regulon
Species: Shewanella oneidensis MR-1
Database: RegPrecise 3
Regulator family: PadR
Regulator locus tag: SO_0734
Regulog: SO0734 - Shewanellaceae
Regulator type: Transcription factor
Regulation mode: repressor
Size: 2 genes in 1 operons
Method: comparative genomics reconstruction; positions are relative to the first gene's start codon

Regulated operons:
- SO0734-SO0735. Site: TTACTGTGTG-(11)-TTGCTGTGTG at -74 (score 10.4). Genes: SO0734 (SO_0734): Transcriptional regulator, PadR family; SO0735 (SO_0735): hypothetical inner membrane protein.
